6-Hydroxyhexanoic acid
KEGG compound C06103
Also called: 6-Hydroxyhexanoate

Properties
Formula: C6H12O3
Exact mass: 132.0786
Mol weight: 132.16

Reactions
epsilon-Caprolactone + H2O <=> 6-Hydroxyhexanoic acid (R03751, EC 3.1.1.17, 3.1.1.83)
6-Hydroxyhexanoic acid + NADP+ <=> Adipate semialdehyde + NADPH + H+ (R05231, EC 1.1.1.2)
6-Hydroxyhexanoic acid + NAD+ <=> Adipate semialdehyde + NADH + H+ (R05283, EC 1.1.1.258)

Pathways
Caprolactam degradation (map00930)
Microbial metabolism in diverse environments (map01120)
Degradation of aromatic compounds (map01220)

Classification
Lipids > FA  Fatty acyls > FA01 Fatty Acids and Conjugates > FA0105 Hydroxy fatty acids

Cross-references
CAS: 1191-25-9
PubChem: 8367
ChEBI: 17869
LIPIDMAPS: LMFA01050015
J-GLOBAL: J262.001D
